Rap1a: innate immunity interactions
Curated in InnateDB. Organism: Mus musculus.

- Tal1 interacts with Rap1a (physical association; Rap1a dna). chromatin immunoprecipitation assay, hematopoietic progenitor cell, hematopoietic cell line, PMID 19346495